Reaction: acyl-CoA:malonyl-CoA C-acyltransferase(decarboxylating, oxoacyl- and enoyl-reducing)
KEGG reaction R05190

## Equation
Acetyl-CoA + n Malonyl-CoA + 2n NADPH + 4n H+ <=> Long-chain acyl-CoA + n CoA + n CO2 + 2n NADP+ + n H2O

## Compounds
  H2O (C00001, H2O)
  NADPH (C00005, C21H30N7O17P3)
  NADP+ (C00006, C21H29N7O17P3)
  CoA (C00010, C21H36N7O16P3S)
  CO2 (C00011, CO2)
  Acetyl-CoA (C00024, C23H38N7O17P3S)
  H+ (C00080, H)
  Malonyl-CoA (C00083, C24H38N7O19P3S)
  Long-chain acyl-CoA (C02843, C23H38N7O17P3S(CH2)2n)

## Substrate-product pairs
  NADPH / NADP+ (RC00001)
  CoA / Acetyl-CoA (RC00004)

## Pathways
  Fatty acid biosynthesis (map00061)

## Enzymes
  fatty-acyl-CoA synthase system (EC 2.3.1.86)

## Orthologs
  fatty acid synthase subunit alpha, fungi type (FAS2, K00667): budding yeast FAS2
  fatty acid synthase subunit beta, fungi type (FAS1, K00668): budding yeast FAS1

## Comment
  multi-step reaction (see map00061)

## Cross-references
  RHEA: 22899
